A drug

[Properties]
Formula: C23H22N6O2
Exact mass: 414.1804
Mol weight: 414.46

[Efficacy]
Antineoplastic, Janus kinase (JAK) inhibitor

[Targets]
JAK1
JAK2

[Metabolism]
Enzyme: CYP3A4, CYP2C8, CYP2C9, CYP2C19, CYP1A2

[Class]
Anti-inflammatory
DG01985  Disease modifying anti-rheumatic drug (DMARD)
DG02020  JAK inhibitor
Metabolizing enzyme substrate
DG01892  CYP1A2 substrate
DG02918  CYP2C8 substrate
DG01642  CYP2C9 substrate
DG01639  CYP2C19 substrate
DG01633  CYP3A/CYP3A4 substrate
DG02913  CYP3A4 substrate

Name of this drug: Momelotinib (USAN/INN)
KEGG drug D10315

[Classification]
Anatomical Therapeutic Chemical (ATC) classification > L ANTINEOPLASTIC AND IMMUNOMODULATING AGENTS > L01 ANTINEOPLASTIC AGENTS > L01E PROTEIN KINASE INHIBITORS > L01EJ Janus-associated kinase (JAK) inhibitors > L01EJ04 Momelotinib
Drug groups > Anti-inflammatory > DG01985  Disease modifying anti-rheumatic drug (DMARD) > DG02020  JAK inhibitor > DG01366  Momelotinib
Drug groups > Metabolizing enzyme substrate > DG01892  CYP1A2 substrate > DG01366  Momelotinib
Drug groups > Metabolizing enzyme substrate > DG02918  CYP2C8 substrate > DG01366  Momelotinib
Drug groups > Metabolizing enzyme substrate > DG01642  CYP2C9 substrate > DG01366  Momelotinib
Drug groups > Metabolizing enzyme substrate > DG01639  CYP2C19 substrate > DG01366  Momelotinib
Drug groups > Metabolizing enzyme substrate > DG01633  CYP3A/CYP3A4 substrate > DG02913  CYP3A4 substrate > DG01366  Momelotinib
Target-based classification of drugs > Protein kinases > Non-receptor tyrosine kinases > JAK family > JAK1
Target-based classification of drugs > Protein kinases > Non-receptor tyrosine kinases > JAK family > JAK2
Drug metabolizing enzymes and transporters [br08309.html] > Drug metabolizing enzymes

[Comment]
Treatment of myeloproliferative neoplasms
ATC code: L01EJ04
Chemical structure group: DG01366
Product (DG01366): D10889<JP/US>

[Cross-references]
CAS: 1056634-68-4
PubChem: 163312345
PDB-CCD: C87[PDBj]
